6-phosphogluconolactonase 3 (SOL3, YHR163W, UniProt P38858); also called 6PGL

Organism: Saccharomyces cerevisiae S288C
EC: 3.1.1.31
Location: Cytoplasm. Nucleus
General function: Involved in 6-phosphogluconolactonase activity
Specific function: Hydrolysis of 6-phosphogluconolactone to 6- phosphogluconate

Reactions:
water + 6-Phosphonoglucono-D-lactone => 6-Phosphogluconic acid + hydron

Pathways:
Pentose phosphate pathway (ec00030)

Metabolites:
6-Phosphonoglucono-D-lactone; 6-Phosphogluconic acid; hydron; water

Gene Ontology:
Function: hydrolase activity; hydrolase activity, acting on ester bonds; carboxylesterase activity; 6-phosphogluconolactonase activity; catalytic activity
Process: small molecule metabolic process; alcohol metabolic process; monosaccharide metabolic process; hexose metabolic process; glucose metabolic process; glucose catabolic process; pentose-phosphate shunt; metabolic process; primary metabolic process; carbohydrate metabolic process

References:
PMID 8725220, PMID 8091229, PMID 12748633, PMID 14562095, PMID 14562106, PMID 15454531, PMID 15905473